fenamiphos
Gallus gallus, Comparative Toxicogenomics Database, MeSH C002698

Interactions in context:
- fenamiphos binds to and results in increased activity of ESR1 protein (PMID 33049310)
